Organism: Homo sapiens

Regulation collected from pathway and interaction resources:
hsa-miR-155-5p targets the mRNA of [this gene product] [miRTarBase; PMID 17668390]
Binding partners, no direction known: ABL1 [DOMINO, SPIKE; PMID 17474147]; FYN [DOMINO, SPIKE; PMID 17474147]; NCK1 [DOMINO, SPIKE; PMID 17474147]; PIK3R1 [DOMINO, SPIKE; PMID 17474147]

Intercellular roles and location: extracellular, intracellular, receptor, transmembrane

Target: BRPF3
Identifier: Q9ULD4
Protein name: Bromodomain and PHD finger-containing protein 3